Organism: Homo sapiens
Source: CORUM
Purification: biophysical
Reference: PMID 16412217

Subunits (3):
- GABRA3 (gamma-aminobutyric acid type A receptor subunit alpha3): Gamma-aminobutyric acid receptor subunit alpha-3
- GABRB1 (gamma-aminobutyric acid type A receptor subunit beta1): Gamma-aminobutyric acid receptor subunit beta-1
- GABRE (gamma-aminobutyric acid type A receptor subunit epsilon): Gamma-aminobutyric acid receptor subunit epsilon

Complex: GABRA3-GABRB1-GABRE complex
The A-type receptors for gamma-aminobutyric acid (GABAA) mediate the majority of fast inhibitory transmission in the mammalian central nervous system. The GABA sensitivity of the receptors varies by a factor of 100, with the alpha3beta1epsilon (GABRA2-GABRB1-GABRE) subtype exhibiting the greatest sensitivity and the alpha3beta1gamma2 (GABRA3-GABRB1-GABRG2) subtype exhibiting the least sensitivity. GABAA receptors are pentameric ligand-gated ion-channels, composed of subunits from many subunit classes: alpha1-6, beta1-3, gamma1-3, delta, epsilon, theta, pi, and rho1-3. This produces a great heterogeneity in the receptor structures and receptor properties.
Functions: GABA-A receptor activity; gamma-aminobutyric acid signaling pathway; chloride transmembrane transport
Drugs: alpha3beta1theta (GABRA3-GABRB1-GABRQ complex) and alpha3beta1epsilon (GABRA3-GABRB1-GABRQE complex) receptor subtypes, expressed uniquely in the locus coeruleus, are differentially affected by benzodiazepines and anesthetics in comparison to alpha3beta1(GABRA3-GABRB1 complex) and alpha3beta1gamma2 (GABRA3-GABRB1-GABRG2 complex) receptors. This pharmacological diversity might be exploited to find subtype-selective compounds for the treatment of stress and anxiety, and for the induction of analgesia and sedation (PMID: 16412217).
